Pathway figure: Current Sarcoidosis Models and the Importance of Focusing on the Granuloma
Paper: Current Sarcoidosis Models and the Importance of Focusing on the Granuloma. Landon W. Locke, et al. Front Immunol. 2020;11:1719. PMC7417311, F6
Text mining of the figure suggests these Homo sapiens genes: TRA, JUN, IK, TNFRSF18

Caption: Pathway analysis of gene expression identifies IL-13 as an important and common upstream mediator of the antigen-dependent sarcoidosis granulomatous response in the in vitro granuloma model (A), human sarcoidosis lymph node tissue (B), and lung biopsies (C).
